AMPD2: innate immunity interactions
Curated in InnateDB. Organism: Homo sapiens.

AMPD2 interacts with CCNDBP1 (physical association). two hybrid, PMID 25416956